Organism: Homo sapiens
EC: 3.4.21.112
Location: Golgi apparatus membrane; Endoplasmic reticulum membrane; Single-pass type I membrane protein; Single-pass type I membrane protein
General function: Involved in serine-type endopeptidase activity
Specific function: Catalyzes the first step in the proteolytic activation of the sterol regulatory element-binding proteins (SREBPs). Other known substrates are BDNF and ATF6. Cleaves after hydrophobic or small residues, provided that Arg or Lys is in position P4. Cleaves known substrates after Arg-Ser-Val-Leu (SERBP-2), Arg-His- Leu-Leu (ATF6), Arg-Gly-Leu-Thr (BDNF) and its own propeptide after Arg-Arg-Leu-Leu
Domains: Peptidase_S8 (PF00082)

Associated metabolites:
Calcium; Cobalt; Copper

Gene Ontology:
Function: peptidase activity, acting on l-amino acid peptides; catalytic activity; hydrolase activity; serine-type endopeptidase activity; endopeptidase activity; peptidase activity
Process: metabolic process; proteolysis; protein metabolic process; macromolecule metabolic process

References:
PMID 15489334, PMID 18187866, PMID 17974005, PMID 7788527, PMID 10944850, PMID 10644685, PMID 9990022

Protein: Membrane-bound transcription factor site-1 protease (gene MBTPS1, UniProt Q14703, HMDBP02784, locus 16|16q24); also called Endopeptidase S1P, SKI-1, Subtilisin/kexin-isozyme 1